MNXR166238: xylosyl alpha-1,3-xylosyltransferase

Reaction: 3-O-[alpha-D-xylosyl-(1->3)-beta-D-glucosyl]-L-seryl-[EGF-like domain protein] (MNXM1090928) + UDP-alpha-D-xylose (MNXM1363954) = 3-O-[alpha-D-xylosyl-(1->3)-alpha-D-xylosyl-(1->3)-beta-D-glucosyl]-L-seryl-[EGF-like domain protein] (MNXM1090929) + UDP (MNXM1102128)
Not balanced or not checked.
Compounds:
- 3-O-[alpha-D-xylosyl-(1->3)-beta-D-glucosyl]-L-seryl-[EGF-like domain protein] (MNXM1090928; rheaG:14611)
- UDP-alpha-D-xylose (MNXM1363954; chebi:57632), C14H20N2O16P2, charge -2, SMILES O=C1C=CN([C@@H]2O[C@H](COP(=O)([O-])OP(=O)([O-])O[C@H]3OC[C@@H](O)[C@H](O)[C@H]3O)[C@@H](O)[C@H]2O)C(=O)N1
- 3-O-[alpha-D-xylosyl-(1->3)-alpha-D-xylosyl-(1->3)-beta-D-glucosyl]-L-seryl-[EGF-like domain protein] (MNXM1090929; rheaG:14619)
- UDP (MNXM1102128; chebi:58223), C9H11N2O12P2, charge -3, SMILES O=C1C=CN([C@@H]2O[C@H](COP(=O)([O-])OP(=O)([O-])[O-])[C@@H](O)[C@H]2O)C(=O)N1
EC numbers: 2.4.2.62 (xylosyl alpha-1,3-xylosyltransferase)

The same reaction in each source database:
- Rhea 22820: 3-O-[alpha-D-xylosyl-(1->3)-beta-D-glucosyl]-L-seryl-[EGF-like domain protein] + UDP-alpha-D-xylose = 3-O-[alpha-D-xylosyl-(1->3)-alpha-D-xylosyl-(1->3)-beta-D-glucosyl]-L-seryl-[EGF-like domain protein] + UDP + H(+)
